unm_ti201 (ZFIN:ZDB-GENE-070117-596)
GO-CAM causal activity model. Organism: Danio rerio.

Annotated activities:
- ZDB-GENE-070117-596 acts causally upstream of or within developmental pigmentation [PMID 9007256]